SPACA1 (Homo sapiens): relations recorded in Comparative Toxicogenomics Database

SPACA1 is affected by benzo[a]pyrene [PMID 27901495]; disodium selenite [PMID 18175754]; folic acid [PMID 21867686].